Pathway figure: Structures and metabolic pathway of gangliosides ()
Paper: The role of glycosphingolipid metabolism in the developing brain. Robert K. Yu, et al. J Lipid Res. 2009 Apr;50(Suppl):S440-S445. PMC2674698, Fig. 1
Automatic matches of the figure's words to Homo sapiens gene names (unchecked): ARSA, GALC, HEXA, GM2A

Caption: Structures and metabolic pathway of gangliosides (). The nomenclature for gangliosides and related GSLs is based on that of Svennerholm (). ARSA, arylsulfatase A; β-gal, lysosomal acid β-galatosidase; CST, cerebroside sulfotransferase; GALC, galactosylceramidase; GalCer, galactosylceramide; GalNAcT, GA2/GM2/GD2/GT2 synthase; GalT-I, LacCer synthase; GalT-II, GA1/GM1/GD1b/GT1c synthase; GalT-III, GalCer synthase; GlcT, GlcCer synthase; GM2A, GM2 activator protein; HEX, β-N-acetylhexosaminidase; SAP, saposin; ST-I, GM3 synthase; ST-II, GD3 synthase; ST-III, GT3 synthase; ST-IV, GM1b/GD1a/GT1b/GQ1c synthase; ST-V, GD1c/GT1a/GQ1b/GT3 synthase; ST-VII, GD1a/GT1aα/GQ1bα/GP1cα synthase.
